Extended model for the cyclin/Cdk network driving the mammalian cell cycle
The balance between cell cycle arrest and cell proliferation: control by the extracellular matrix and by contact inhibition. Claude Gérard, et al. Interface Focus. 2014 Jun 6;4(3):20130075. PMC3996587, F1

Extended model for the cyclin/Cdk network driving the mammalian cell cycle. The model presented in a simplified manner is composed of four modules centred on the main cyclin/Cdk complexes: cyclin D/Cdk4–6, cyclin E/Cdk2, cyclin A/Cdk2 and cyclin B/Cdk1, which control the successive phases G1, S, G2 and M of the cell cycle depicted on the right part of the figure. Entry from a quiescent phase G0 (not shown) into phase G1 of the cell cycle is driven by GFs and/or sufficient stiffness of the ECM. Defining a serum-dependent growth pathway, the presence of GFs elicits the activation of signalling pathways leading to the synthesis of AP1; this transcription factor in turn promotes the synthesis of cyclin D, which is followed by entry into G1. Defining an anchorage-dependent growth pathway, ECM stiffness activates the FAK, which eventually leads to the synthesis of cyclin D that elicits entry into the cell cycle. Entry in the cell cycle is impeded by contact inhibition at high cell density, via the Hippo/YAP pathway. Also indicated are the antagonistic roles of the transcription factor E2F and the tumour suppressor pRB, which, respectively, promote and impede cell cycle progression. Because it incorporates the external control of the Cdk network by the ECM via FAK, on one hand, and by cell density via Hippo and YAP, on the other hand, the model represents an extension of its previous version presented in []. Cyclin D/Cdk4–6 and cyclin E/Cdk2 drive progression in G1 and the G1/S transition by phosphorylating, and thereby inhibiting, pRB. Cyclin A/Cdk2 allows progression in S and G2, while cyclin B/Cdk1 brings about the G2/M transition. The active, unphosphorylated form of pRB inhibits E2F, which promotes cell cycle progression by inducing the synthesis of cyclins D, E and A. The protein Cdh1, inhibited by cyclin A/Cdk2, promotes the degradation of cyclin B, and inhibits Skp2, which promotes the degradation of cyclin E; activation of cyclin A/Cdk2 thus leads to the activation of cyclin B/Cdk1 and to the inhibition of cyclin E/Cdk2. The protein Cdc20, activated by cyclin B/Cdk1, promotes the degradation of cyclin A and cyclin B, which leads to the decrease in cyclin A/Cdk2 and cyclin B/Cdk1. The roles of the Cdk inhibitor p21/p27 and of the Cdk inhibitory kinase Wee1 are also indicated, together with the positive feedback loop involving Wee1 and Cdk1; the role of the phosphatase Cdc25 which activates Cdk1 and is activated by it, thus creating another positive feedback loop, is not indicated for the lack of space (see the electronic supplementary material in [] for more detailed schemes of the model for the Cdk network). The regulatory interactions between the four Cdk modules give rise to sustained Cdk oscillations (figures –), which allow the repetitive, ordered progression along the successive phases of the cell cycle (see also [,]). Electronic supplementary material, tables S1 and S2 provide a list of all variables and parameters considered in the model. (Online version in colour.)

Candidate Homo sapiens genes, from OCR of the figure and alias matching: SKP2, CDK2, CDH1, CDK1, CDC20, WEE1
